Organism: Homo sapiens
Source: miRTarBase
Content: experimentally tested microRNA to target interactions; genes are those of the organism named

Weak evidence from HITS-CLIP, PMID 19536157 (4):
- SDAD1 (SDA1 domain containing 1)
- SETD7 (SET domain containing 7, histone lysine methyltransferase)
- ZBTB37 (zinc finger and BTB domain containing 37)
- RYBP (RING1 and YY1 binding protein)

Weak evidence from HITS-CLIP, PMID 23313552 (5):
- AQP3 (aquaporin 3 (Gill blood group))
- ITGB8 (integrin subunit beta 8)
- MKI67 (marker of proliferation Ki-67)
- PCGF5 (polycomb group ring finger 5)
- SLC43A3 (solute carrier family 43 member 3)

Weak evidence from HITS-CLIP, PMID 23706177 (1):
MTHFD1

Weak evidence from HITS-CLIP, PMID 23824327 (7):
- CLDN16 (claudin 16)
- CTCFL (CCCTC-binding factor like)
- EBNA1BP2 (EBNA1 binding protein 2)
- KDM5A (lysine demethylase 5A)
- LYRM2 (LYR motif containing 2)
- PLEKHG7 (pleckstrin homology and RhoGEF domain containing G7)
- PRKG2 (protein kinase cGMP-dependent 2)

Weak evidence from HITS-CLIP, PMID 24906430 (1):
- SMIM15 (small integral membrane protein 15)

Weak evidence from HITS-CLIP, PMID 27418678 (3):
AKAP11 MYO18A ZNF395

Weak evidence from PAR-CLIP, PMID 20371350 (31):
BACH1, COMMD3-BMI1, PLAGL2, RCC2, TBC1D13, SLC67A2, LEPROT, MAP2K1, YAP1, RAB8B, CLDN12, BBS10, MSANTD4, VDAC2, ZWINT, ZBTB43, ZNF724, BMI1, NHS, GRPEL2, KIF3A, KIAA1586, HSP90AA1, MPZL1, CCDC80,
TNIP2, KHSRP, CBX3, PRRC1, FOXK1, THRAP3

Weak evidence from PAR-CLIP, PMID 21572407 (51):
PCMTD1 KLRC3 H2BC5 GPR27 PARP15 RPL7L1 FAM53C FAM135A SIX4 SLC35D4 ACSM2B MKLN1 ENPP5 PEX7 KLHL28 ANGPTL3 KATNAL1 XIAP G3BP1 KPNA1 LIPA CHEK2 METTL8 SPC25 WBP4
GIMAP4 SPCS3 UBE2H MAP2K4 HMGN2 SYNCRIP PDE12 SIK1 ATP5MC3 SH3BGRL PTBP1 UBE2D2 ESYT1 HPRT1 RGPD4 DR1 HOXA13 FOXN2 PRELID1 CRNKL1 XKR9 KLF7 ABHD5 SLC5A3 GPC4
PTP4A1

Weak evidence from PAR-CLIP, PMID 22012620 (16):
ARL13B, CCNB1, CSE1L, EFNA5, ETNK1, FRY, GDE1, HMBOX1, IKZF5, PAFAH1B2, PANX1, RAB32, RBM4B, SHISA9, SLC9A4, TMEM41B

Weak evidence from PAR-CLIP, PMID 22100165 (17):
ZDHHC21 SEM1 ZNRF2 NECTIN3 SAMD8 PLET1 FEM1C ZNF207 VLDLR GTF2H5 PRPS1L1 TM6SF1 PTCHD1 ZNF562 MRPS5 MCC NEK7

Weak evidence from PAR-CLIP, PMID 22291592 (1):
- ZBTB20 (zinc finger and BTB domain containing 20)

Weak evidence from PAR-CLIP, PMID 23446348 (16):
YOD1 LRRC55 RSBN1 GRM5 MTHFD2 DDIT4 TRA2B ZNF711 ZNF154 TM9SF3 ACTN4 CYP20A1 ANP32B POLR1B BRIX1 NPM3

Weak evidence from PAR-CLIP, PMID 23592263 (20):
IL6ST DDB1 MDFIC FAM3C PEG10 ERH XRCC6 KIF2C ANKEF1 SMAD5 KLHL11 ZBTB38 YWHAE PHB2 ALG9 MTMR6 CEP120 IPMK AGO2 GTPBP2

Weak evidence from PAR-CLIP, PMID 24398324 (14):
- CAPZA1 (capping actin protein of muscle Z-line subunit alpha 1)
- CDC50B (cell division cycle 50 P4-ATPase accessory subunit B)
- CDK4 (cyclin dependent kinase 4)
- CELSR3 (cadherin EGF LAG seven-pass G-type receptor 3)
- CLIP1 (CAP-Gly domain containing linker protein 1)
- INHBA (inhibin subunit beta A)
- PTBP2 (polypyrimidine tract binding protein 2)
- SMG1 (SMG1 nonsense mediated mRNA decay associated PI3K related kinase)
- SPPL2A (signal peptide peptidase like 2A)
- SPRYD4 (SPRY domain containing 4)
- SVOP (SV2 related protein)
- TRIM37 (tripartite motif containing 37)
- UBE2D1 (ubiquitin conjugating enzyme E2 D1)
- USP53 (ubiquitin specific peptidase 53)

Weak evidence from PAR-CLIP, PMID 26701625 (6):
- UHMK1 (U2AF homology motif kinase 1)
- PTPN1 (protein tyrosine phosphatase non-receptor type 1)
- SDE2 (spliceosome associated SDE2)
- PKD1 (polycystin 1, transient receptor potential channel interacting)
- PPP1R18 (protein phosphatase 1 regulatory subunit 18)
- NACC2 (NACC family member 2)

Weak evidence from PAR-CLIP, PMID 27292025 (6):
- ZMPSTE24 (zinc metallopeptidase STE24)
- CD47 (CD47 molecule)
- CDKL2 (cyclin dependent kinase like 2)
- RBMS2 (RNA binding motif single stranded interacting protein 2)
- TPRA1 (transmembrane protein adipocyte associated 1)
- RDH11 (retinol dehydrogenase 11)

microRNA: hsa-miR-548ab
